MNXR151484: tripeptide aminopeptidase

Reaction: glycine (MNXM29) + Gly-Ala (MNXM729749) = Gly-Gly-Ala (MNXM729751) + H2O (WATER)
Mass and charge balanced.
Compounds:
- glycine (MNXM29; chebi:57305), C2H5NO2, charge 0, SMILES [NH3+]CC(=O)[O-]
- Gly-Ala (MNXM729749; chebi:73855), C5H10N2O3, charge 0, SMILES C[C@H](NC(=O)CN)C(=O)O
- Gly-Gly-Ala (MNXM729751; chebi:73899), C7H13N3O4, charge 0, SMILES C[C@H](NC(=O)CNC(=O)CN)C(=O)O
- H2O (WATER; mnx:WATER), H2O, charge 0, SMILES [H]O[H]
EC numbers: 3.4.11.4 (tripeptide aminopeptidase)

The same reaction in each source database:
- SABIO-RK 10098: H2O + Glycyl-glycyl-L-alanine = Glycine + Glycyl-L-alanine
